Relations between molecules in a Homo sapiens pathway from PANTHER.
The pairs below are inferred automatically from reactions and complexes. Any citations are for those, not for the pair itself.

LIAS controls production of Lipoyl-[acp], methionine.

Genes (1): LIAS
Small molecules (2): Lipoyl-[acp]; methionine

Pathway: Lipoate_biosynthesis